Caption: The design of biosynthetic pathway for the production of lacto-N-biose(A) Scheme of an in vitro multienzyme system for lacto-N-biose biosynthesis from galactose.(B) Standard Gibbs free energy change for the overall reaction. The change in the Gibbs free energy is freely available at: http://equilibrator.weizmann.ac.il. Abbreviations: GalK, galactokinase; LnbP, lacto-N-biose phosphorylase; AcK, acetate kinase; PyoD, pyruvate oxidase; ATP, adenosine triphosphate; ADP, adenosine diphosphate; GlcNAc, N-acetylglucosamine; Pi, inorganic phosphate.See also and .
Paper: Lacto-N-biose synthesis via a modular enzymatic cascade with ATP regeneration. Zhiqiang Du, et al. iScience. 2021 Mar 19;24(3):102236. PMC7967015, F1
Pathway figure: Design of biosynthetic pathway for the production of lacto-N-biose(A) Scheme of an in vitro multienzyme system for lacto-N-biose biosynthesis from galactose.(B) Standard Gibbs free energy change for the overall reaction
